Gramicidin
KEGG drug group DG01043

Members
D04369  Gramicidin (JAN/USP/INN)
D02230  Gramicidin S hydrochloride (JAN)

Comment
ATC code: R02AB30
